# (S)-2-Methylbutanoyl-CoA
KEGG compound C15980

[Properties]
* Formula: C26H44N7O17P3S
* Exact mass: 851.1727
* Mol weight: 851.65

[Reactions]
* (S)-3-Methyl-2-oxopentanoic acid + CoA + NAD+ <=> (S)-2-Methylbutanoyl-CoA + CO2 + NADH + H+ (R03171, EC 1.2.1.25)
* (S)-2-Methylbutanoyl-CoA + Acceptor <=> 2-Methylbut-2-enoyl-CoA + Reduced acceptor (R03172, EC 1.3.8.1, 1.3.8.5)
* (S)-2-Methylbutanoyl-CoA + Enzyme N6-(dihydrolipoyl)lysine <=> CoA + [Dihydrolipoyllysine-residue (2-methylpropanoyl)transferase] S-(2-methylbutanoyl)dihydrolipoyllysine (R03174, EC 2.3.1.168)
* (S)-2-Methylbutanoyl-CoA <=> Branched chain fatty acid (R03175)
* (S)-3-Methyl-2-oxopentanoic acid + CoA + 2 Oxidized ferredoxin <=> (S)-2-Methylbutanoyl-CoA + CO2 + 2 Reduced ferredoxin + H+ (R08567, EC 1.2.7.7)
* (S)-2-Methylbutanoyl-CoA + Malonyl-[acyl-carrier protein] <=> (4S)-4-Methyl-3-oxohexanoyl-[acyl-carrier-protein] + CoA + CO2 (R12734, EC 2.3.1.300)

[Pathways]
* Valine, leucine and isoleucine degradation (map00280)
* Lipoic acid metabolism (map00785)
* Metabolic pathways (map01100)
* Biosynthesis of secondary metabolites (map01110)
* 2-Oxocarboxylic acid metabolism (map01210)

[Networks]
* Valine, leucine and isoleucine degradation (nt06024)
* Lipoic acid metabolism (nt06032)

[Cross-references]
* PubChem: 47205293
* ChEBI: 90222
* J-GLOBAL: J971.426J
